A KEGG ortholog group

## Reactions catalysed
Acetyl-CoA + 3 Malonyl-CoA + Acyl-carrier protein <=> Orsellinate-[acp] + 4 CoA + 3 CO2 + H2O (R11412)

## Pathways
Biosynthesis of enediyne antibiotics (map01059)
Metabolic pathways (map01100)
Biosynthesis of secondary metabolites (map01110)

## Modules
Calicheamicin biosynthesis, calicheamicinone => calicheamicin (M00833)
Calicheamicin orsellinate moiety biosynthesis, malonyl-CoA => orsellinate-ACP => 5-iodo-2,3-dimethoxyorsellinate-ACP (M00834)

## Functional classification
KEGG Orthology (KO) > Brite Hierarchies > Protein families: metabolism > Polyketide biosynthesis proteins
Polyketide biosynthesis proteins > Polyketide synthase (PKS) > Iterative type I PKS > Bacterial type

The ortholog described above: orsellinic acid synthase
KEGG ortholog K21254
Symbol: calO5
EC: 2.3.1.-

## Cross-references
COG: COG0331 COG3321

## References
Ahlert J et al. The calicheamicin gene cluster and its iterative type I enediyne PKS. Science 297:1173-6 (2002) doi:10.1126/science.1072105
